# CA5B
Organism: Homo sapiens
Identifier: Q9Y2D0
Protein name: Carbonic anhydrase 5B, mitochondrial

Regulation collected from pathway and interaction resources:
1. Signalling regulators without a cited paper, each activates CA5B: MARK2 [Wang]
2. AR (Androgen receptor) regulates transcription of CA5B [HTRIdb; PMID 20610535]
3. FOXP3 (Forkhead box protein P3) regulates transcription of CA5B [HTRIdb; PMID 20554955]

Intercellular roles and location: intracellular